Serotonin
Aplysia californica, Comparative Toxicogenomics Database, MeSH D012701

Serotonin results in increased expression of mRNA:
- C/EBP, CREB1, EIF3E (PMID 23056638)
